Pathway figure: Drug resistance related to aberrant glycosylation in colorectal cancer
Paper: Drug resistance related to aberrant glycosylation in colorectal cancer. Ninon Very, et al. Oncotarget. 2018 Jan 2;9(1):1380-1402. PMC5787446, F4
Text mining of the figure suggests these Homo sapiens genes: EGFR, CDH1, CD44, E2F1

Caption: Abnormal glycosylation associated with colorectal cancer is involved in cancer emergence and progression as well as in different anticancer therapy resistance mechanisms. These later include altered drug absorption (A), signaling activation disruption (B), apoptosis resistance (C), cell stemness acquisition (D) and altered drug metabolism (E). A) Mucins could generate steric hindrance, mask surface antigen of targeted therapy and decrease absorption of chemotherapy. In contrast, N-glycosylation can stabilize transporters responsible for efflux of chemotherapy drugs. B) On endothelial cells, aberrant β1,6-GlcNAc bearing-N-glycans of VEGFR could promote its interaction with galectins and activate angiogenic signaling in the absence of ligand resulting in decreased efficacy of anti-VEGF treatment. In tumor cells, the presence of α2,6-sialylated terminal structure on EGFR could also decreased activity of the receptor and efficacy of TKI. C) Abnormal glycosylation of β1 integrin prevents binding and pro-apoptotic activity of Gal. Both altered N- and O-glycosylation of cell death receptors TNFR1, FasR, DR4 and DR5 inhibit induction of apoptosis. Fucosylation of Lewis antigen structures on CD44 could protect this CSC biomarker from proteolytic cleavage occurring in early steps of apoptosis. Truncated O-glycosylation of mucins promotes their intracellular accumulation and outer mitochondrial localization of MUC1-C could affect activation of the intrinsic apoptotic pathway. O-GlcNAcylation regulates expression of pro-apoptotic proteins. Altered O-GlcNAcylation could therefore induce resistance to apoptosis. D) The EMT process is supposed to generate CSC which have a slow proliferation rate and are thus less sensitive to chemotherapies. CRC CSC biomarkers CD44 and CD147 can be glycosylated. Expression of ST6GalT-1 is correlated with expression of ALDH1 and CD133 stem cell markers and proportion of CSC. The CRC CSC compartment could be regulated by the O-GlcNAcylation mediated-epigenetic down-regulation of MYBL1, a transcription activator of E-cadherin. O-GlcNAcylation also stabilizes the E-cadherin suppressor Snail1, essential for the loss of adherens junctions associated with EMT. E) O-GlcNAcylation may take fundamental part in regulation of 5-FU metabolism in colon cancer cells. OGT interacts with TET1 on promoter regions to activate transcription of antioxidant enzymes such as Nrf2. O-GlcNAcylation regulates both transcription factors Sp1 and E2F-1, which regulate a myriad of genes involved in nucleotide synthesis including enzymes involved in 5-FU catabolism and anabolism such as DHFR, TK and TS. E2F-1 is sequestered and inactived by binding to hypo-phosphorylated and O-GlcNAcylated Rb during early G1 phase of cell cycle. On the other hand, O-GlcNAcylation of E2F-1 was found to regulate its stability and its transcriptional activity but the specific biological effect in colon cancer cells has not been reported yet. TP was also found to be O-GlcNAcylated in breast tumors but the functional role of this glycosylation has not been studied. Finally, a Yin-Yang relation between phosphorylation and O-GlcNAcylation is expected to affect activity of TS, the target of active metabolite FdUMP. O-GlcNAcylation at Ser347 appears to decrease Thr344 phosphorylation and stability of CK2α. CK2α is responsible for the phosphorylation at Ser124 and the decrease of catalytic activity of TS.
